The Actinobacterial Phage Holin (HolSD) Family (TC 1.E.63)

Transporter Classification Database family. Class 1: Channels/Pores; subclass 1.E: Holins.

The Actinobacterial Phage Holin (AP-Holin) Family A Streptomyces avermitilis bacteriophage, phiSASD1, expresses ORF40 and ORF19, predicted to be an endolysin (termed LytSD) and a holin (termed HolSD), respectively, two phage proteins involved in host lysis. The yield of LytSD was 17.2 mg per liter of culture. When applied exogenously, LytSD lysed 7/18 of the tested bacterial strains, including S. avermitilis, Bacillus subtilis, Staphylococcus aureus, Sarcina lutea, and Enterococcus faecalis. As regards HolSD, it resulted in growth inhibition of several tested strains and abrupt lysis of E. coli BL21 (DE3) pLysS. It complemented the defective λ S allele of non-suppressing E. coli strains to produce phage plaques. Thus, the functions of ORF40 and ORF19 of phage phiSASD1 are established (Lu et al. 2019).